MNXR110855: fluoroacetaldehyde:NAD+ oxidoreductase

Reaction: NADH (MNXM10) + fluoroacetate (MNXM1475) + 2 H(+) (MNXM1) = fluoroacetaldehyde (MNXM2121) + NAD(+) (MNXM8) + H2O (WATER)
Mass and charge balanced.
EC numbers: 1.2.1.69 (fluoroacetaldehyde dehydrogenase)

The same reaction in each source database:
- KEGG R07156 (fluoroacetaldehyde:NAD+ oxidoreductase): Fluoroacetaldehyde + NAD+ + H2O <=> Fluoroacetate + NADH + H+
- MetaCyc RXN-11746: fluoroacetaldehyde + H2O + NAD+ => fluoroacetate + NADH + 2 H+
- Rhea 16677: fluoroacetaldehyde + NAD(+) + H2O = fluoroacetate + NADH + 2 H(+)
- SABIO-RK 8476: NAD+ + H2O + Fluoroacetaldehyde = NADH + H+ + Fluoroacetate
- ModelSEED rxn04951 (fluoroacetaldehyde:NAD+ oxidoreductase; R07156; fluoroacetaldehyde dehydrogenase): H2O + NAD + Fluoroacetaldehyde = NADH + 2 H+ + HFA
- VMH FLAALDOR: Water + Nicotinamide adenine dinucleotide + Fluoroacetaldehyde => 2 h + Nicotinamide adenine dinucleotide - reduced + Fluoroacetate
